BIII 890 CL
Rattus norvegicus, Comparative Toxicogenomics Database, MeSH C408069

Interactions in context:
- BIII 890 CL inhibits the reaction [decamethrin results in increased activity of SCN10A protein] (PMID 16325806)
